A KEGG ortholog group

## Reactions catalysed
* beta-D-Glucose + Oxygen <=> D-Glucono-1,5-lactone + Hydrogen peroxide (R01522)

## Pathways
* Pentose phosphate pathway (map00030)
* Metabolic pathways (map01100)
* Microbial metabolism in diverse environments (map01120)

## Functional classification
* Enzymes > 1. Oxidoreductases > 1.1  Acting on the CH-OH group of donors > 1.1.3  With oxygen as acceptor > 1.1.3.4  this ortholog

This ortholog is glucose oxidase.
KEGG ortholog K28748
Symbol: GOX
EC: 1.1.3.4

## Cross-references
* COG: COG2303
* GO: 0046562

## References
* Frederick KR et al. Glucose oxidase from Aspergillus niger. Cloning, gene sequence, secretion from Saccharomyces cerevisiae and kinetic analysis of a yeast-derived enzyme. J Biol Chem 265:3793-802 (1990) PMID:2406261
